# alpha-Amino acid ester
KEGG compound C03317

Properties:
Formula: C2H3NO2R2

Reactions:
alpha-Amino acid ester + H2O <=> alpha-Amino acid + Alcohol (R04191, EC 3.1.1.43)

Comment:
Generic compound in reaction hierarchy

Cross-references:
PubChem: 6169
ChEBI: 46874
